# 5'-AMP-activated protein kinase, regulatory gamma subunit
KEGG ortholog K07200
Symbol: PRKAG

Pathways
- FoxO signaling pathway (map04068)
- AMPK signaling pathway (map04152)
- Longevity regulating pathway (map04211)
- Longevity regulating pathway - multiple species (map04213)
- Apelin signaling pathway (map04371)
- Tight junction (map04530)
- Circadian rhythm (map04710)
- Thermogenesis (map04714)
- Insulin signaling pathway (map04910)
- Adipocytokine signaling pathway (map04920)
- Oxytocin signaling pathway (map04921)
- Glucagon signaling pathway (map04922)
- Insulin resistance (map04931)
- Non-alcoholic fatty liver disease (map04932)
- Alcoholic liver disease (map04936)
- Hypertrophic cardiomyopathy (map05410)

Diseases
- Glycogen storage disease (H00069)
- Hypertrophic cardiomyopathy (H00292)
- Wolff-Parkinson-White (WPW) syndrome (H01154)
- Glycogen storage disease of heart (H01956)

Genes in model organisms
- Homo sapiens (human): PRKAG2, PRKAG3, PRKAG1
- Mus musculus (house mouse): Prkag2, Prkag1, Prkag3
- Caenorhabditis elegans (nematode): aakg-5, aakg-1
- Saccharomyces cerevisiae (budding yeast): SNF4
- Rattus norvegicus (rat): Prkag1, Prkag3, Prkag2
- Danio rerio (zebrafish): prkag1, prkag3a, prkag2b, prkag2a, prkag3b
- Schizosaccharomyces pombe (fission yeast): cbs2

Cross-references
- COG: COG0517

References
- Dyck JR et al. Regulation of 5'-AMP-activated protein kinase activity by the noncatalytic beta and gamma subunits. J Biol Chem 271:17798-803 (1996) PMID:8663446
- Gao G et al. Non-catalytic beta- and gamma-subunit isoforms of the 5'-AMP-activated protein kinase. J Biol Chem 271:8675-81 (1996) PMID:8621499
